Organisms with evidence: Salvia fruticosa, Picea abies, Pinus taeda, Selaginella moellendorffii, Abies grandis
Source: MetaCyc

Reaction steps:
1. geranylgeranyl diphosphate => (+)-copalyl diphosphate (EC 5.5.1.12)
   enzyme: copalyl diphosphate synthase [Salvia fruticosa], encoded by CDS (A0A0A7RQ84)
   enzyme: (+)-copalyl diphosphate synthase [Picea abies], encoded by TPS-Iso (Q675L5); located in plastid
   enzyme: (+)-copalyl diphosphate synthase [Pinus taeda], encoded by TPS-LAS (Q50EK2)
   enzyme: ent-copalyl diphosphate synthase [Selaginella moellendorffii], encoded by CPSKSL1 (D8SAZ5), MDS (SELMODRAFT_450918)
   enzyme: (+)-copalyl diphosphate synthase [Abies grandis], encoded by gg-agi (Q38710)
   enzyme: (+)-copalyl diphosphate synthase [Picea abies], encoded by TPS-LAS (Q675L4)
2. (+)-copalyl diphosphate => diphosphate + abieta-7,13-diene (EC 4.2.3.18)
   enzyme: abietadiene synthase [Abies grandis], encoded by gg-agi (Q38710)
   enzyme: abietadiene synthase [Pinus taeda], encoded by TPS-LAS (Q50EK2)
   enzyme: abietadiene synthase [Picea abies], encoded by TPS-LAS (Q675L4)
3. abieta-7,13-diene + an oxidized unknown electron carrier => abietatriene + a reduced unknown electron carrier
   no enzyme is linked to this step in the database
4. H+ + abietatriene + NADPH + oxygen => dehydroabietadienol + NADP+ + H2O (EC 1.14.13.-)
   no enzyme is linked to this step in the database
5. dehydroabietadienol + a reduced [NADPH-hemoprotein reductase] + oxygen => dehydroabietadiene-diol + an oxidized [NADPH-hemoprotein reductase] + H2O (EC 1.14.13)
   enzyme: abietadienol hydroxylase [Pinus taeda], encoded by CYP720B1 (Q50EK6)
6. dehydroabietadiene-diol => dehydroabietadienal + H2O (spontaneous)
   enzyme: Abietadienol/abietadienal oxidase [Pinus taeda], encoded by CYP720B1 (Q50EK6)
7. dehydroabietadienal + a reduced [NADPH-hemoprotein reductase] + oxygen => dehydroabietate + an oxidized [NADPH-hemoprotein reductase] + H2O + H+ (EC 1.14.13)
   enzyme: abietadienol hydroxylase [Pinus taeda], encoded by CYP720B1 (Q50EK6)

Genes (7): CDS, TPS-Iso, TPS-LAS, CPSKSL1, gg-agi, MDS, CYP720B1

The pathway described above is: dehydroabietic acid biosynthesis

Identifier: PWY-5421
Pathway class: Resin Acid Biosynthesis
Part of: superpathway of diterpene resin acids biosynthesis
Expected taxonomic range: Coniferales
Expected taxonomic range: Pinidae
